Automatic matches of the figure's words to Homo sapiens gene names (unchecked): DDX60, TRIM25, DHX58, CTD, MAVS, TBK1, IRF3, TRIM65
Automatic matches of the figure's words to Mus musculus gene names (unchecked): Ddx60, Trim25, nd, Dhx58, Mavs, Tbk1, Irf3, Trim65

Caption: Innate immune evasion strategies of targeting RLR signaling pathway. Viruses can escape from host immune clearance. For example, DENV can replicate in endoplasmic reticulum to efficiently hide dsRNA from the cytoplasm. BDV encodes phosphatases to process the 5′-ppp on its genome to 5′-p. The protein viral protein 35 (VP35) of EBOV can interact with dsRNA to prevent dsRNA from being detected by RLRs. Moreover, RLR signaling can be inhibited by viral proteins that either directly bind MDA5, RIG-I, MAVS, TBK1 to inhibit their function or induce their degradation
Paper: Cytosolic and nuclear recognition of virus and viral evasion. Siji Li, et al. Mol Biomed. 2021 Dec;2:30. PMC8607372, F3
Pathway figure: Cytosolic and nuclear recognition of virus and viral evasion
